Organisms with evidence: Thermococcus kodakarensis, Trichomonas vaginalis, Aeropyrum pernix
Source: MetaCyc
The source copy stores no step order; order and directions below are inferred from shared metabolites.

Reactions in order:
1. L-serine + ADP => O-phospho-L-serine + AMP + H+ (EC 2.7.1.226)
   enzyme: L-serine kinase (ADP) [Thermococcus kodakarensis], encoded by serK (TK0378)
2. O-phospho-L-serine + hydrogen sulfide => L-cysteine + phosphate (EC 2.5.1.65)
   enzyme: O-phosphoserine sulfhydrylase [Trichomonas vaginalis], encoded by CS1 (A2EI82); cofactors: pyridoxal 5'-phosphate
   enzyme: O-phosphoserine sulfhydrylase [Thermococcus kodakarensis], encoded by cysK (Q5JIZ7); cofactors: pyridoxal 5'-phosphate
   enzyme: O-phosphoserine sulfhydrylase [Aeropyrum pernix], encoded by cysO (APE_1586); cofactors: pyridoxal 5'-phosphate; inhibited by Pb2+, Hg2+

Genes (4): serK, CS1, cysK, cysO

This is the pathway L-cysteine biosynthesis VIII (Thermococcus kodakarensis)

Identifier: PWY-8009
Pathway class: L-cysteine Biosynthesis
Expected taxonomic range: Staphylothermus; Desulfurococcus; Pyrococcus; Thermococcus
Key reactions: L-serine kinase (ADP); O-phosphoserine sulfhydrylase
